Phosphocreatine
Canis lupus familiaris, Comparative Toxicogenomics Database, MeSH D010725

Effects on cell and tissue processes:
- [Polychlorinated Biphenyls affects phosphocreatine biosynthetic process] which results in decreased abundance of Phosphocreatine, in Brain (PMID 31195005)
